19-hydroxy-5,8,11,14-eicosatetraenoic acid
Rattus norvegicus, Comparative Toxicogenomics Database, MeSH C055986

Interactions in context:
- CYP2E1 protein affects the metabolism of 19-hydroxy-5,8,11,14-eicosatetraenoic acid (PMID 15205388)
